Updated model for holdfast biosynthesis
A Genome-Wide Analysis of Adhesion in Caulobacter crescentus Identifies New Regulatory and Biosynthetic Components for Holdfast Assembly. David M. Hershey, et al. mBio. 2019 Jan-Feb;10(1):e02273-18. PMC6372794, F6

Updated model for holdfast biosynthesis. The model shows a wzy-type polysaccharide biosynthesis pathway. Four glycosyltransferases, HfsE, HfsJ, HfsG, and newly described HfsL, add monsaccharides sequentially onto the UPP carrier to produce a glycolipid repeating unit. This intermediate is flipped across the membrane by HfsF, polymerized by HfsC, and exported by a putative HfsABD transevelope complex. Attachment of the holdfast matrix is mediated by the Hfa proteins, including newly identified HfaE, reported here. Disruptions to the flagellum or the pilus activate holdfast production by relieving the inhibition of HfsJ by HfiA. OM, outer membrane; PG, peptidoglycan; IM, inner membrane.
